Organism: Homo sapiens
Source: DisGeNet, disease

Members (7):
1. DTX1, GDNF, HES1, HEY1, IDH1, IDH2, POT1

Category: oligodendroglioma